Regulon: BDP_1267 regulon
Organism: Bifidobacterium breve DSM 20213
Source: RegPrecise 3
Regulator type: Transcription factor
Size: 5 genes in 2 operons
Method: comparative genomics reconstruction; positions are relative to the first gene's start codon
Biological process: Carbohydrate metabolism
Regulator family: LacI
Regulator locus tag: BIFBRE_00098
Regulog: BDP_1267 - Bifidobacteriaceae

Regulated operons:
- BDP_1267. Site: TCATTAGAACGTTCAAATAA at -226 (score 6). Genes: BDP_1267 (BIFBRE_00098): Transcriptional regulator, LacI family.
- BDP_1268-BDP_1269-BDP_1270-BDP_1271. Site: TTATTTGAACGTTCTAATGA at -86 (score 6). Genes: BDP_1268 (BIFBRE_00099): Putative carbohydrate ABC transporter, solute-binding protein; BDP_1269 (BIFBRE_00100): Putative carbohydrate ABC transporter, permease protein 2; BDP_1270 (BIFBRE_00101): Putative carbohydrate ABC transporter, permease protein; BDP_1271 (BIFBRE_00102): Putative amylo-alpha-1,6-glucosidase.
